Curated chemical-gene interactions, Comparative Toxicogenomics Database
Organism: Mus musculus

The compound results in increased expression of protein:
- Hspa5 (PMID 19027770)

Effects on cell and tissue processes:
- the compound results in increased apoptotic process, in Macrophages, Cell Line (PMID 22488977)
- the compound results in increased cellular response to DNA damage stimulus, in Macrophages, Cell Line (PMID 22488977)
- the compound inhibits the reaction [oligomycin A results in increased negative regulation of ATP biosynthetic process], in Myocytes, Cardiac, Cell Line (PMID 28942281)
- the compound inhibits the reaction [Oxygen deficiency results in increased negative regulation of ATP biosynthetic process], in Myocytes, Cardiac, Cell Line (PMID 28942281)
- the compound results in increased negative regulation of mitotic cell cycle, in Macrophages, Cell Line (PMID 22488977)
- the compound results in decreased positive regulation of mitochondrial membrane potential, in Myocytes, Cardiac, Cell Line (PMID 28942281)
- the compound results in increased reactive oxygen species metabolic process, in Macrophages, Cell Line (PMID 22488977)

Compound: Chlorhexidine (MeSH D002710)
